The Uncharacterized Protein from Unculturable Bacteria-4 (UPUB4) Family (TC 9.B.243)

Transporter Classification Database family. Class 9: Incompletely Characterized Transport Systems; subclass 9.B: Putative transport proteins.

The Uncharacterized Protein from Unculturable Bacteria-4 (UPUB4) Family

This family is very small with only a few proteins that derive only from uncultured bacteria. The protein members are variable in size with different numbers of TMSs.